Kinetic measurements of one enzymatic reaction
Rhodococcus globerulus: Ammonia-lyases (EC 4.3.1), oxd (Q76EV4). Source: A gene cluster responsible for alkylaldoxime metabolism coexisting with nitrile hydratase and amidase in Rhodococcus globerulus A-4 (PMID 14556637).
  forward direction; recombinant; pH 7, 30 °C; Vmax/Km(Isobutyraldoxime) 0.0001167 katal M^-1 g^-1, Km(Isobutyraldoxime) 0.00554 M, Vmax 6.833e-07 katal g^-1, concentration(Isobutyraldoxime) 0.005 M

Reaction: Isobutyraldoxime <-> H2O + Isobutyronitrile (SABIO-RK)